A mathematical model

612. (S)-Hydroxyhexanoyl-CoA hydro-lyase: (S)-Hydroxyhexanoyl-CoA [intracellular] <=> trans-Hex-2-enoyl-CoA [intracellular] + H2O [intracellular]
613. Pyruvaldehyde:NAD+ oxidoreductase: Methylglyoxal [intracellular] + NAD+ [intracellular] + H2O [intracellular] => Pyruvate [intracellular] + NADH [intracellular] + 2 H+ [intracellular]
614. Exchange: (Zinc): (nothing) => Zinc (E) [extracellular]
615. ATP:pyruvate O2-phosphotransferase: ADP [intracellular] + Phosphoenolpyruvate [intracellular] + H+ [intracellular] => ATP [intracellular] + Pyruvate [intracellular]
616. Hexanoyl-CoA:acetyl-CoA C-acyltransferase: Hexanoyl-CoA [intracellular] + Acetyl-CoA [intracellular] <=> CoA [intracellular] + 3-Oxooctanoyl-CoA [intracellular]
617. Exchange: (Citrate): (nothing) => Citrate (E) [extracellular]
618. (S)-Hydroxyhexanoyl-CoA:NAD+ oxidoreductase: (S)-Hydroxyhexanoyl-CoA [intracellular] + NAD+ [intracellular] <=> 3-Oxohexanoyl-CoA [intracellular] + NADH [intracellular] + H+ [intracellular]
619. Exchange: (H+): (nothing) => H+ (E) [extracellular]
620. Exchange: (Copper): (nothing) => Copper (E) [extracellular]
621. (S)-Hydroxyoctanoyl-CoA:NAD+ oxidoreductase: (S)-Hydroxyoctanoyl-CoA [intracellular] + NAD+ [intracellular] <=> 3-Oxooctanoyl-CoA [intracellular] + NADH [intracellular] + H+ [intracellular]
622. Exchange: (L-Citrulline): (nothing) => L-Citrulline (E) [extracellular]
623. (S)-Hydroxyoctanoyl-CoA hydro-lyase: (S)-Hydroxyoctanoyl-CoA [intracellular] <=> trans-Oct-2-enoyl-CoA [intracellular] + H2O [intracellular]
624. Exchange: (Cadmium): (nothing) => Cadmium (E) [extracellular]
625. (S)-Hydroxydecanoyl-CoA:NAD+ oxidoreductase: (S)-Hydroxydecanoyl-CoA [intracellular] + NAD+ [intracellular] <=> 3-Oxodecanoyl-CoA [intracellular] + NADH [intracellular] + H+ [intracellular]
626. Exchange: (Manganese): (nothing) => Manganese (E) [extracellular]
627. (S)-Hydroxydecanoyl-CoA hydro-lyase: (S)-Hydroxydecanoyl-CoA [intracellular] <=> trans-Dec-2-enoyl-CoA [intracellular] + H2O [intracellular]
628. Met Bio Gap: Glycine [intracellular] + Tetrahydropteroyltri-L-glutamate [intracellular] => NH3 [intracellular] + CO2 [intracellular] + 5-Methyltetrahydropteroyltri-L-glutamate [intracellular]
629. Gal Synth Gap: UDP-D-galactose [intracellular] + H2O [intracellular] => D-Galactose [intracellular] + UDP [intracellular] + H+ [intracellular]
630. AMP phosphorylase (rib-pp forming): AMP [intracellular] + Orthophosphate [intracellular] => D-Ribose 1,5-bisphosphate [intracellular] + Adenine [intracellular]
631. ABC-T: (Molybdenum): Molybdenum (E) [extracellular] + ATP [intracellular] + H2O [intracellular] => Molybdenum [intracellular] + ADP [intracellular] + Orthophosphate [intracellular] + H+ [intracellular]
632. Isopentyl phosphate kinase: Isopentenyl phosphate [intracellular] + ATP [intracellular] => Isopentenyl diphosphate [intracellular] + ADP [intracellular]
633. MJ0601 Ma2851 Reaction: D-Ribose 1,5-bisphosphate [intracellular] + NAD+ [intracellular] + H+ [intracellular] => D-Ribulose 1,5-bisphosphate [intracellular] + NADH [intracellular]
634. Carbamoyl-phosphate:L-ornithine carbamoyltransferase: Carbamoyl phosphate [intracellular] + L-Ornithine [intracellular] <=> Orthophosphate [intracellular] + L-Citrulline [intracellular] + H+ [intracellular]
635. MoCo Metabolism: Molybdenum cofactor [intracellular] + GTP [intracellular] => MoCo dinucleotide (Guanine) [intracellular] + Pyrophosphate [intracellular]
636. Phosphomevalonate decarboxylase: (R)-5-Phosphomevalonate [intracellular] + ATP [intracellular] => Isopentenyl phosphate [intracellular] + ADP [intracellular] + Orthophosphate [intracellular] + CO2 [intracellular]
637. Carbamoyl-phosphate:L-aspartate carbamoyltransferase: Carbamoyl phosphate [intracellular] + L-Aspartate [intracellular] => Orthophosphate [intracellular] + N-Carbamoyl-L-aspartate [intracellular] + H+ [intracellular]
638. Molybdopterin biosynthesis: Cyclic pyranopterin monophosphate [intracellular] => Molybdopterin [intracellular]
639. ATP:carbamate phosphotransferase: ATP [intracellular] + Carbamate [intracellular] => ADP [intracellular] + Carbamoyl phosphate [intracellular]
640. MoCo biosynthesis: Molybdopterin [intracellular] + ATP [intracellular] => Molybdenum cofactor [intracellular] + AMP [intracellular] + Pyrophosphate [intracellular]
641. D-Glycerate:NADP+ 2-oxidoreductase: Hydroxypyruvate [intracellular] + NADPH [intracellular] + H+ [intracellular] => D-Glycerate [intracellular] + NADP+ [intracellular]
642. Decanoyl-CoA:(acceptor) 2,3-oxidoreductase: Decanoyl-CoA [intracellular] + FAD [intracellular] => trans-Dec-2-enoyl-CoA [intracellular] + FADH2 [intracellular]
643. ThiF: ATP [intracellular] => Thiamine biosynthesis intermediate 4 [intracellular] + Pyrophosphate [intracellular]
644. D-Glycerate:NADP+ 2-oxidoreductase: Hydroxypyruvate [intracellular] + NADH [intracellular] + H+ [intracellular] => D-Glycerate [intracellular] + NAD+ [intracellular]
645. ABC-T: (Hexadecanoic acid): Hexadecanoic acid (E) [extracellular] + ATP [intracellular] + H2O [intracellular] => Hexadecanoic acid [intracellular] + ADP [intracellular] + Orthophosphate [intracellular] + H+ [intracellular]
646. 1.3.3.3: Coproporphyrinogen III [intracellular] + Oxygen [intracellular] + 2 H+ [intracellular] <=> Protoporphyrinogen IX [intracellular] + 2 CO2 [intracellular] + 2 H2O [intracellular]
647. Molybdopterin biosynthesis: GTP [intracellular] + H2O [intracellular] => Cyclic pyranopterin monophosphate [intracellular] + Pyrophosphate [intracellular] + H+ [intracellular]
648. 10-Formyltetrahydrofolate:5'-phosphoribosylglycinamide: 10-Formyltetrahydrofolate [intracellular] + 5'-Phosphoribosylglycinamide [intracellular] <=> Tetrahydrofolate [intracellular] + 5'-Phosphoribosyl-N-formylglycinamide [intracellular]
649. MJ0400 homolog reaction: L-Aspartate 4-semialdehyde [intracellular] + 6-Deoxy-5-ketomannitol-1-phosphate [intracellular] + H+ [intracellular] => D-Glyceraldehyde 3-phosphate [intracellular] + Compound I [intracellular]
650. 2.5.1.3: 2-Methyl-4-amino-5-hydroxymethylpyrimidine diphosphate [intracellular] + 4-Methyl-5-(2-phosphoethyl)-thiazole [intracellular] => Pyrophosphate [intracellular] + Thiamin monophosphate [intracellular]
651. Symport: (Inosine:H+): Inosine (E) [extracellular] + H+ (pmf associated) [intracellular] <=> Inosine [intracellular] + H+ [intracellular]
652. (3R)-3-Hydroxyacyl-CoA hydro-lyase: (3R)-3-Hydroxyacyl-CoA [intracellular] <=> cis-2,3-Dehydroacyl-CoA [intracellular] + H2O [intracellular]
653. 1.3.3.4: 2 Protoporphyrinogen IX [intracellular] + 3 Oxygen [intracellular] <=> 2 Protoporphyrin [intracellular] + 6 H2O [intracellular]
654. Shikimate synth. reaction: 4-Ketofructose-1,6-bisphosphate [intracellular] + NADH [intracellular] => Orthophosphate [intracellular] + NAD+ [intracellular] + 6-Deoxy-5-ketofructose 1-phosphate [intracellular]
655. MJ1249 homolog reaction: 2-Amino-3,7-dideoxy-D-threo-hept-6-ulosonic acid [intracellular] + H2O [intracellular] + NAD+ [intracellular] => 3-Dehydroquinate [intracellular] + NADH [intracellular] + NH3 [intracellular] + H+ [intracellular]
656. Alt. Shikimate synth. reaction: 6-Deoxy-5-ketofructose 1-phosphate [intracellular] + NADH [intracellular] + H+ [intracellular] <=> NAD+ [intracellular] + 6-Deoxy-5-ketomannitol-1-phosphate [intracellular]
657. ThiG: C15815 [intracellular] + L-Tyrosine [intracellular] + Iminoglycine [intracellular] => 4-Methyl-5-(2-phosphoethyl)-thiazole [intracellular]
658. 1.4.3.19: Glycine [intracellular] => Iminoglycine [intracellular] + 3 H+ [intracellular]
659. ThiF: Thiamine biosynthesis intermediate 5 [intracellular] => C15815 [intracellular]
660. O-Acetyl-L-homoserine succinate-lyase (adding cysteine): O-Acetyl-L-homoserine [intracellular] + L-Cysteine [intracellular] => L-Cystathionine [intracellular] + Acetate [intracellular] + H+ [intracellular]
661. ThiI: Thiamine biosynthesis intermediate 3 [intracellular] + Thiamine biosynthesis intermediate 4 [intracellular] => Thiamine biosynthesis intermediate 5 [intracellular]
662. 2.8.1.7: L-Cysteine [intracellular] => Thiamine biosynthesis intermediate 3 [intracellular] + L-Alanine [intracellular]
663. Symport: (L-Citrulline:H+): L-Citrulline (E) [extracellular] + H+ (pmf associated) [intracellular] <=> L-Citrulline [intracellular] + H+ [intracellular]
664. Symport: (Succinate:H+): Succinate (E) [extracellular] + H+ (pmf associated) [intracellular] <=> Succinate [intracellular] + H+ [intracellular]
665. Symport: (Guanine:H+): Guanine (E) [extracellular] + H+ (pmf associated) [intracellular] <=> Guanine [intracellular] + H+ [intracellular]
666. Symport: (Hypoxanthine:H+): Hypoxanthine (E) [extracellular] + H+ (pmf associated) [intracellular] <=> Hypoxanthine [intracellular] + H+ [intracellular]
667. Fructose-1-6-bisP DH: D-Fructose 1,6-bisphosphate [intracellular] + NAD+ [intracellular] => 4-Ketofructose-1,6-bisphosphate [intracellular] + NADH [intracellular]
668. -: L-2-Amino-6-oxoheptanedioate [intracellular] <=> 2,3,4,5-Tetrahydrodipicolinate [intracellular] + H2O [intracellular] + H+ [intracellular]
669. CrtI: Phytoene [intracellular] => Phytofluene [intracellular] + Hydrogen [intracellular]
670. ABC-T: (Manganese): Manganese (E) [extracellular] + ATP [intracellular] + H2O [intracellular] => Manganese [intracellular] + ADP [intracellular] + Orthophosphate [intracellular] + H+ [intracellular]
671. Symport: (Adenine:H+): Adenine (E) [extracellular] + H+ (pmf associated) [intracellular] <=> Adenine [intracellular] + H+ [intracellular]
672. beta-D-Fructose 1,6-bisphosphate 1-phosphohydrolase: H2O [intracellular] + D-Fructose 1,6-bisphosphate [intracellular] => Orthophosphate [intracellular] + D-Fructose 6-phosphate [intracellular]
673. Thymidylate 5'-phosphohydrolase: dTMP [intracellular] + H2O [intracellular] => Thymidine [intracellular] + Orthophosphate [intracellular]
674. Prephenate hydro-lyase (decarboxylating): Prephenate [intracellular] + H+ [intracellular] <=> Phenylpyruvate [intracellular] + H2O [intracellular] + CO2 [intracellular]
675. Thymidine:orthophosphate deoxyribosyltransferase: Thymidine [intracellular] + Orthophosphate [intracellular] => Thymine [intracellular] + 2-Deoxy-D-ribose 1-phosphate [intracellular]
676. 2.7.4.23: D-Ribose 1,5-bisphosphate [intracellular] + ATP [intracellular] <=> 5-Phospho-alpha-D-ribose 1-diphosphate [intracellular] + ADP [intracellular]
677. ABC-T: (Cadmium): Cadmium (E) [extracellular] => Cadmium [intracellular]
678. Antiport: (K+:H+): Potassium [intracellular] + 2 H+ (pmf associated) [intracellular] => Potassium (E) [extracellular] + 2 H+ [intracellular]
679. ABC-T: (Phosphonate): Phosphonate (E) [extracellular] + ATP [intracellular] + H2O [intracellular] => Phosphonate [intracellular] + ADP [intracellular] + H+ [intracellular] + Orthophosphate [intracellular]
680. ABC-T: (Oligopeptide): Oligopeptide (E) [extracellular] + ATP [intracellular] + H2O [intracellular] => Oligopeptide [intracellular] + ADP [intracellular] + Orthophosphate [intracellular] + H+ [intracellular]
681. ABC-T: (Dipeptide): Dipeptide (E) [extracellular] + ATP [intracellular] + H2O [intracellular] => Dipeptide [intracellular] + ADP [intracellular] + Orthophosphate [intracellular] + H+ [intracellular]
682. ABC-T: (Ferrichrome): Ferrichrome (E) [extracellular] + ATP [intracellular] + H2O [intracellular] => Ferrichrome [intracellular] + ADP [intracellular] + Orthophosphate [intracellular] + H+ [intracellular]
683. 5.1.3.6: UDPglucuronate [intracellular] <=> UDP-D-galacturonate [intracellular]
684. Channel: (Betaine): Betaine (E) [extracellular] <=> Betaine [intracellular]
685. Exchange: (Adenosine): (nothing) => Adenosine (E) [extracellular]
686. Exchange: (Thymidine): (nothing) => Thymidine (E) [extracellular]
687. Exchange: (Cytidine): (nothing) => Cytidine (E) [extracellular]
688. 2.1.1.-: 2-Demethylmenaquinone [intracellular] + S-Adenosyl-L-methionine [intracellular] => Menaquinone [intracellular] + S-Adenosyl-L-homocysteine [intracellular] + H+ [intracellular]
689. Exchange: (Guanosine): (nothing) => Guanosine (E) [extracellular]
690. CrtI: Phytofluene [intracellular] => zeta-Carotene [intracellular] + 2 H+ [intracellular]
691. Exchange: (D-Ribose): (nothing) => D-Ribose (E) [extracellular]
692. ABC-T: (Zinc): Zinc (E) [extracellular] + ATP [intracellular] + H2O [intracellular] => Zinc [intracellular] + ADP [intracellular] + Orthophosphate [intracellular] + H+ [intracellular]
693. Exchange: (Deoxyadenosine): (nothing) => Deoxyadenosine (E) [extracellular]
694. Exchange: (Deoxyuridine): (nothing) => Deoxyuridine (E) [extracellular]
695. Exchange: (Deoxycytidine): (nothing) => Deoxycytidine (E) [extracellular]
696. Exchange: (Deoxyguanosine): (nothing) => Deoxyguanosine (E) [extracellular]
697. Agmatine amidinohydrolase: Agmatine [intracellular] + H2O [intracellular] <=> Putrescine [intracellular] + Urea [intracellular]
698. ATP:AMP phosphotransferase: ATP [intracellular] + dAMP [intracellular] <=> ADP [intracellular] + dADP [intracellular]
699. 2.2.1.6: Pyruvate [intracellular] + Thiamin diphosphate [intracellular] + H+ [intracellular] => 2-(alpha-Hydroxyethyl)thiamine diphosphate [intracellular] + CO2 [intracellular]
700. L-Histidinal:NAD+ oxidoreductase: L-Histidinal [intracellular] + H2O [intracellular] + 2 NAD+ [intracellular] <=> L-Histidine [intracellular] + 2 NADH [intracellular]
701. N-Carbamoylsarcosine amidohydrolase: N-Carbamoylsarcosine [intracellular] + H2O [intracellular] + H+ [intracellular] => Sarcosine [intracellular] + CO2 [intracellular] + NH3 [intracellular]
702. 1.8.1.4: NAD+ [intracellular] + Dihydrolipoylprotein [intracellular] <=> NADH [intracellular] + Lipoylprotein [intracellular] + H+ [intracellular]
703. beta-Carotene:oxygen 15,15'-oxidoreductase (bond-cleaving): beta-Carotene [intracellular] + Oxygen [intracellular] => 2 Retinal [intracellular]
704. Adenosine:orthophosphate ribosyltransferase: Adenosine [intracellular] + Orthophosphate [intracellular] <=> Adenine [intracellular] + D-Ribose 1-phosphate [intracellular]
705. 4.1.1.39: D-Ribulose 1,5-bisphosphate [intracellular] + CO2 [intracellular] + H2O [intracellular] => 2 3-Phospho-D-glycerate [intracellular] + 2 H+ [intracellular]
706. IMP:L-aspartate ligase (GDP-forming): GTP [intracellular] + IMP [intracellular] + L-Aspartate [intracellular] => GDP [intracellular] + Orthophosphate [intracellular] + N6-(1,2-Dicarboxyethyl)-AMP [intracellular] + H+ [intracellular]
707. dATP:pyruvate O2-phosphotransferase: dATP [intracellular] + Pyruvate [intracellular] => dADP [intracellular] + Phosphoenolpyruvate [intracellular] + H+ [intracellular]
708. ATP:nucleoside-diphosphate phosphatransferase: ATP [intracellular] + dADP [intracellular] <=> ADP [intracellular] + dATP [intracellular]
709. XMP:pyrophosphate phosphoribosyltransferase: Xanthine [intracellular] + 5-Phospho-alpha-D-ribose 1-diphosphate [intracellular] => Xanthosine 5'-phosphate [intracellular] + Pyrophosphate [intracellular] + H+ [intracellular]
710. Symport: (Cytosine:H+): Cytosine (E) [extracellular] + H+ (pmf associated) [intracellular] <=> Cytosine [intracellular] + H+ [intracellular]
711. 1.2.1.70: L-Glutamyl-tRNA(Glu) [intracellular] + NADPH [intracellular] <=> (S)-4-Amino-5-oxopentanoate [intracellular] + tRNA(Glu) [intracellular] + NADP+ [intracellular]
712. Symport: (Thymine:H+): Thymine (E) [extracellular] + H+ (pmf associated) [intracellular] <=> Thymine [intracellular] + H+ [intracellular]
713. Symport: (Uridine:H+): Uridine (E) [extracellular] + H+ (pmf associated) [intracellular] <=> Uridine [intracellular] + H+ [intracellular]
714. Symport: (Uracil:H+): Uracil (E) [extracellular] + H+ (pmf associated) [intracellular] <=> Uracil [intracellular] + H+ [intracellular]
715. UDPglucose:NAD+ oxidoreductase: UDPglucose [intracellular] + H2O [intracellular] + 2 NAD+ [intracellular] <=> UDPglucuronate [intracellular] + 2 NADH [intracellular] + 3 H+ [intracellular]
716. Excretion: (Glycoaldehyde): Glycolaldehyde [intracellular] => Glycolaldehyde (E) [extracellular]
717. 6-Phospho-D-gluconate:NADP+ 2-oxidoreductase (decarboxylating): 6-Phospho-D-gluconate [intracellular] + NADP+ [intracellular] => D-Ribulose 5-phosphate [intracellular] + CO2 [intracellular] + NADPH [intracellular]
718. IMP 1,2-hydrolase (decyclizing): IMP [intracellular] + H2O [intracellular] + H+ [intracellular] <=> 1-(5'-Phosphoribosyl)-5-formamido-4-imidazolecarboxamide [intracellular]
719. Inosine 5'-monophosphate phosphohydrolase: IMP [intracellular] + H2O [intracellular] => Inosine [intracellular] + Orthophosphate [intracellular]
720. L-Citrulline:L-aspartate ligase (AMP-forming): ATP [intracellular] + L-Citrulline [intracellular] + L-Aspartate [intracellular] => AMP [intracellular] + Pyrophosphate [intracellular] + N-(L-Arginino)succinate [intracellular] + 2 H+ [intracellular]
721. UTP:alpha-D-glucose-1-phosphate uridylyltransferase: UTP [intracellular] + D-Glucose 1-phosphate [intracellular] <=> Pyrophosphate [intracellular] + UDPglucose [intracellular]
722. N-Formylkynurenine amidohydrolase: Formylkynurenine [intracellular] + H2O [intracellular] <=> Formate [intracellular] + L-Kynurenine [intracellular] + 2 H+ [intracellular]
723. ATP:2-dehydro-3-deoxy-D-gluconate 6-phosphotransferase: ATP [intracellular] + 2-Dehydro-3-deoxy-D-gluconate [intracellular] <=> ADP [intracellular] + 2-Dehydro-3-deoxy-6-phospho-D-gluconate [intracellular] + H+ [intracellular]
724. Antiport: (Malate:Lactate): (S)-Malate (E) [extracellular] + (R)-Lactate [intracellular] <=> (S)-Malate [intracellular] + (R)-Lactate (E) [extracellular]
725. UDPglucose 4-epimerase: UDPglucose [intracellular] <=> UDP-D-galactose [intracellular]
726. 3.6.1.1: Pyrophosphate [intracellular] + H2O [intracellular] => 2 Orthophosphate [intracellular]
727. pmf leak: (H+): H+ (pmf associated) [intracellular] => H+ (E) [extracellular]
728. Influx Diffusion: (H+): H+ (E) [extracellular] => H+ [intracellular]
729. Symport: (Lactate:H+): (R)-Lactate (E) [extracellular] + H+ (pmf associated) [intracellular] <=> H+ [intracellular] + (R)-Lactate [intracellular]
730. Hydorogen-peroxide:hydrogen-peroxide oxidoreductase: 2 H2O2 [intracellular] => Oxygen [intracellular] + 2 H2O [intracellular]
731. Guanosine:orthophosphate ribosyltransferase: Guanosine [intracellular] + Orthophosphate [intracellular] <=> Guanine [intracellular] + D-Ribose 1-phosphate [intracellular]
732. Symport: (Malate:H+): (S)-Malate (E) [extracellular] + H+ (pmf associated) [intracellular] <=> (S)-Malate [intracellular] + H+ [intracellular]
733. ABC-T: (Magnesium): Magnesium (E) [extracellular] + ATP [intracellular] + H2O [intracellular] => Magnesium [intracellular] + ADP [intracellular] + Orthophosphate [intracellular] + H+ [intracellular]
734. Symport: (Citrate:H+): Citrate (E) [extracellular] + H+ (pmf associated) [intracellular] <=> Citrate [intracellular] + H+ [intracellular]
735. IMP:NAD+ oxidoreductase: IMP [intracellular] + NAD+ [intracellular] + H2O [intracellular] => Xanthosine 5'-phosphate [intracellular] + NADH [intracellular] + H+ [intracellular]
736. Symport: (Fumarate:H+): Fumarate (E) [extracellular] + H+ (pmf associated) [intracellular] <=> Fumarate [intracellular] + H+ [intracellular]
737. pmf leak: (Na+): Sodium (pmf associated) [intracellular] => Sodium (E) [extracellular]
738. NADH:guanosine-5'-phosphate oxidoreductase(deaminating): IMP [intracellular] + NH3 [intracellular] + NADP+ [intracellular] <=> GMP [intracellular] + NADPH [intracellular]
739. Symport: (pyruvate): Pyruvate (E) [extracellular] + H+ (pmf associated) [intracellular] <=> Pyruvate [intracellular] + H+ [intracellular]
740. 6,7-Dimethyl-8-(1-D-ribityl)lumazine:6,7-dimethyl-8-(1-D-ribityl): 2 6,7-Dimethyl-8-(1-D-ribityl)lumazine [intracellular] + H+ [intracellular] => Riboflavin [intracellular] + 4-(1-D-Ribitylamino)-5-amino-2,6-dihydroxypyrimidine [intracellular]
741. Acetyl-CoA:L-glutamate N-acetyltransferase: Acetyl-CoA [intracellular] + L-Glutamate [intracellular] => CoA [intracellular] + N-Acetyl-L-glutamate [intracellular] + H+ [intracellular]
742. L-Alanine:2-oxoglutarate aminotransferase: L-Alanine [intracellular] + 2-Oxoglutarate [intracellular] <=> Pyruvate [intracellular] + L-Glutamate [intracellular]
743. 3-Hydroxyisopentyl-CoA hydro-lyase: 3-Hydroxyisovaleryl-CoA [intracellular] <=> 3-Methylcrotonyl-CoA [intracellular] + H2O [intracellular]
744. Deamido-NAD+:L-glutamine amido-ligase (AMP-forming): ATP [intracellular] + Deamino-NAD+ [intracellular] + L-Glutamine [intracellular] + H2O [intracellular] => AMP [intracellular] + Pyrophosphate [intracellular] + NAD+ [intracellular] + L-Glutamate [intracellular] + 2 H+ [intracellular]
745. Isopentenyl-diphosphate delta3-delta2-isomerase: Isopentenyl diphosphate [intracellular] <=> Dimethylallyl diphosphate [intracellular]
746. L-Glutamate 1-carboxy-lyase: L-Glutamate [intracellular] + H+ [intracellular] => 4-Aminobutanoate [intracellular] + CO2 [intracellular]
747. S-Aminomethyldihydrolipoylprotein:(6S)-tetrahydrofolate: Tetrahydrofolate [intracellular] + S-Aminomethyldihydrolipoylprotein [intracellular] => 5,10-Methylenetetrahydrofolate [intracellular] + NH3 [intracellular] + Dihydrolipoylprotein [intracellular]
748. Oxalosuccinate:NADP+ oxidoreductase (decarboxylating): Oxalosuccinate [intracellular] + H+ [intracellular] <=> 2-Oxoglutarate [intracellular] + CO2 [intracellular]
749. Nitrite:(acceptor) oxidoreductase: Nitrate [intracellular] + 2 Ferrocytochrome c [intracellular] => Nitrite [intracellular] + 2 Ferricytochrome c [intracellular] + H2O [intracellular]
750. D-Glucono-1,5-lactone lactonohydrolase: D-Glucono-1,5-lactone [intracellular] + H2O [intracellular] <=> D-Gluconic acid [intracellular] + H+ [intracellular]
751. 2-Phospho-D-glycerate 2,3-phosphomutase: 2-Phospho-D-glycerate [intracellular] <=> 3-Phospho-D-glycerate [intracellular]
752. 3-Phospho-D-glyceroyl phosphate phosphohydrolase: 3-Phospho-D-glyceroyl phosphate [intracellular] + H2O [intracellular] => 3-Phospho-D-glycerate [intracellular] + Orthophosphate [intracellular] + H+ [intracellular]
753. Superoxide:superoxide oxidoreductase: 2 O2.- [intracellular] + 2 H+ [intracellular] <=> H2O2 [intracellular] + Oxygen [intracellular]
754. (R)-2-Methyl-3-oxopropanoyl-CoA CoA-carbonylmutase: (R)-2-Methyl-3-oxopropanoyl-CoA [intracellular] <=> Succinyl-CoA [intracellular]
755. ATP:(R)-glycerate 3-phosphotransferase: ATP [intracellular] + D-Glycerate [intracellular] => ADP [intracellular] + 3-Phospho-D-glycerate [intracellular] + H+ [intracellular]
756. 3-Phospho-D-glycerate:NAD+ 2-oxidoreductase: 3-Phospho-D-glycerate [intracellular] + NAD+ [intracellular] <=> 3-Phosphonooxypyruvate [intracellular] + NADH [intracellular] + H+ [intracellular]
757. ATP:3-phospho-D-glycerate 1-phosphotransferase: ATP [intracellular] + 3-Phospho-D-glycerate [intracellular] <=> ADP [intracellular] + 3-Phospho-D-glyceroyl phosphate [intracellular]
758. 2-Hydroxybutane-1,2,4-tricarboxylate 2-oxoglutarate-lyase: Acetyl-CoA [intracellular] + H2O [intracellular] + 2-Oxoglutarate [intracellular] => 2-Hydroxybutane-1,2,4-tricarboxylate [intracellular] + CoA [intracellular] + H+ [intracellular]
759. Geranylgeranyl diphosphate:sn-glyceryl phosphate: Geranylgeranyl diphosphate [intracellular] + Glycerol 1-phosphate [intracellular] => Pyrophosphate [intracellular] + sn-3-O-(Geranylgeranyl)glycerol 1-phosphate [intracellular] + H+ [intracellular]
760. Acetyl adenylate:CoA ligase (AMP-forming): Acetyl adenylate [intracellular] + CoA [intracellular] => AMP [intracellular] + Acetyl-CoA [intracellular] + H+ [intracellular]
761. Acetate:CoA ligase (AMP-forming): ATP [intracellular] + Acetate [intracellular] + CoA [intracellular] => AMP [intracellular] + Pyrophosphate [intracellular] + Acetyl-CoA [intracellular] + H+ [intracellular]
762. ATP:L-glutamate 5-phosphotransferase: ATP [intracellular] + L-Glutamate [intracellular] => ADP [intracellular] + L-Glutamyl 5-phosphate [intracellular]
763. Acetyl-CoA:acetyl-CoA C-acetyltransferase: 2 Acetyl-CoA [intracellular] <=> CoA [intracellular] + Acetoacetyl-CoA [intracellular]
764. O-Succinylbenzoyl-CoA 1,4-dihydroxy-2-naphthoate-lyase: 2-Succinylbenzoyl-CoA [intracellular] <=> 1,4-Dihydroxy-2-naphthoate [intracellular] + CoA [intracellular]
765. Isocitrate hydro-lyase: Isocitrate [intracellular] <=> cis-Aconitate [intracellular] + H2O [intracellular]
766. 3-Methyl-2-oxobutanoate:lipoamide oxidoreductase(decarboxylating and: 3-Methyl-2-oxobutanoic acid [intracellular] + Lipoamide [intracellular] + H+ [intracellular] => S-(2-Methylpropanoyl)-dihydrolipoamide [intracellular] + CO2 [intracellular]
767. 4-Methyl-2-oxopentanoate:lipoamide oxidoreductase(decarboxylating: 4-Methyl-2-oxopentanoate [intracellular] + Lipoamide [intracellular] + H+ [intracellular] => S-(3-Methylbutanoyl)-dihydrolipoamide [intracellular] + CO2 [intracellular]
768. 4.2.1.24: 2 5-Aminolevulinate [intracellular] <=> Porphobilinogen [intracellular] + 2 H2O [intracellular]
769. ATP:D-fructose 1-phosphotransferase: ATP [intracellular] + D-Fructose [intracellular] => ADP [intracellular] + D-Fructose 1-phosphate [intracellular] + H+ [intracellular]
770. ATP:D-fructose 6-phosphotransferase: ATP [intracellular] + D-Fructose [intracellular] => ADP [intracellular] + D-Fructose 6-phosphate [intracellular] + H+ [intracellular]
771. L-Isoleucine:2-oxoglutarate aminotransferase: L-Isoleucine [intracellular] + 2-Oxoglutarate [intracellular] <=> (3R)-3-Methyl-2-oxopentanoic acid [intracellular] + L-Glutamate [intracellular]
772. 2.6.1.42: L-Isoleucine [intracellular] + 2-Oxoglutarate [intracellular] <=> 3-Methyl-2-oxopentanoate [intracellular] + L-Glutamate [intracellular]
773. Nicotinate-nucleotide:dimethylbenzimidazole: Nicotinate D-ribonucleotide [intracellular] + Dimethylbenzimidazole [intracellular] => Nicotinate [intracellular] + N1-(5-Phospho-alpha-D-ribosyl)-5,6-dimethylbenzimidazole [intracellular] + H+ [intracellular]
774. L-Glutamate:NADP+ oxidoreductase (deaminating): L-Glutamate [intracellular] + NADP+ [intracellular] + H2O [intracellular] <=> 2-Oxoglutarate [intracellular] + NH3 [intracellular] + NADPH [intracellular] + 2 H+ [intracellular]
775. 5-Phospho-D-ribosylamine:glycine ligase (ADP-forming): ATP [intracellular] + 5-Phosphoribosylamine [intracellular] + Glycine [intracellular] <=> ADP [intracellular] + Orthophosphate [intracellular] + 5'-Phosphoribosylglycinamide [intracellular] + H+ [intracellular]
776. 1.1.1.261: Glycerol 1-phosphate [intracellular] + NAD+ [intracellular] <=> Glycerone phosphate [intracellular] + NADH [intracellular] + H+ [intracellular]
777. 1.8.7.1: Sulfite [intracellular] + 6 Reduced ferredoxin [intracellular] + H+ [intracellular] => Hydrogen sulfide [intracellular] + 3 H2O [intracellular] + 6 Oxidized ferredoxin [intracellular]
778. 5-O-(1-Carboxyvinyl)-3-phosphoshikimate phosphate-lyase: 5-O-(1-Carboxyvinyl)-3-phosphoshikimate [intracellular] <=> Chorismate [intracellular] + Orthophosphate [intracellular]
779. Chorismate hydroxymutase: Chorismate [intracellular] <=> Isochorismate [intracellular]
780. Chorismate:L-glutamine amido-ligase: Chorismate [intracellular] + L-Glutamine [intracellular] <=> 4-amino-4-deoxychorismate [intracellular] + L-Glutamate [intracellular]
781. Chorismate pyruvatemutase: Chorismate [intracellular] <=> Prephenate [intracellular]
782. 6.4.1.4: ATP [intracellular] + 3-Methylcrotonyl-CoA [intracellular] + HCO3- [intracellular] => ADP [intracellular] + Orthophosphate [intracellular] + 3-Methylglutaconyl-CoA [intracellular] + H+ [intracellular]
783. L-Glutamate:ammonia ligase (ADP-forming): ATP [intracellular] + L-Glutamate [intracellular] + NH3 [intracellular] => ADP [intracellular] + Orthophosphate [intracellular] + L-Glutamine [intracellular]

This is Gonzalez2010_N_pharaonis_metabolism (BioModels MODEL1011080001).

Publication: PMID 20543878

This is metabolic network reconstruction of Natronomonas pharaonis described in the article
Characterization of growth and metabolism of the haloalkaliphile Natronomonas pharaonis.
Gonzalez O, Oberwinkler T, Mansueto L, Pfeiffer F, Mendoza E, Zimmer R, Oesterhelt D. PLoS Comput Biol. 2010 Jun 3;6(6):e1000799. PMID: 20543878 , DOI: e1000799. doi:10.1371/journal.pcbi.1000799
Abstract:
Natronomonas pharaonis is an archaeon adapted to two extreme conditions: high salt concentration and alkaline pH. It has become one of the model organisms for the study of extremophilic life. Here, we present a genome-scale, manually curated metabolic reconstruction for the microorganism. The reconstruction itself represents a knowledge base of the haloalkaliphile's metabolism and, as such, would greatly assist further investigations on archaeal pathways. In addition, we experimentally determined several parameters relevant to growth, including a characterization of the biomass composition and a quantification of carbon and oxygen consumption. Using the metabolic reconstruction and the experimental data, we formulated a constraints-based model which we used to analyze the behavior of the archaeon when grown on a single carbon source. Results of the analysis include the finding that Natronomonas pharaonis, when grown aerobically on acetate, uses a carbon to oxygen consumption ratio that is theoretically near-optimal with respect to growth and energy production. This supports the hypothesis that, under simple conditions, the microorganism optimizes its metabolism with respect to the two objectives. We also found that the archaeon has a very low carbon efficiency of only about 35%. This inefficiency is probably due to a very low P/O ratio as well as to the other difficulties posed by its extreme environment.
This model was downloaded from the supplemetary materials to the article. To make this file valid SBML, some minor changes had to be done. The reaction Test_sink and empty lists were removed. (part 6 of 6)